Organism: Homo sapiens

Regulation collected from pathway and interaction resources:
SEMA3B (Semaphorin-3B) acts on [this complex] [ICELLNET; PMID 25335892]

Intercellular roles and location: adhesion, cell adhesion, cell surface, extracellular, plasma membrane, plasma membrane transmembrane, receptor, transmembrane

Target: NRP1+PLXNA2+PLXNA4
Identifier: complex of O14786_O75051_Q9HCM2